Pathway figure: Mechanisms through which the gut microbiome contributes to oncogenesis
Paper: Unlocking the secrets: exploring the influence of the aryl hydrocarbon receptor and microbiome on cancer development. Menatallah Rayan, et al. Cell Mol Biol Lett. 2024;29(NA). PMC10918910, F1
Text mining of the figure suggests these Homo sapiens genes: TLR4, CTNNB1, AHR, CYP1B1, CYP1A1, CYP2J2, RASA1

Caption: Mechanisms through which the gut microbiome contributes to oncogenesis. Fn expresses various virulent factors that activate prooncogenic pathways. FadA adhesin expressed by Fn binds to E-cadherin, leading to activation of Annexin 1 and activation of the Wnt/β-catenin signaling pathway. Activation of TLR4 by LPS activates NF-κB to upregulate the production of miRNA-21, which promotes oncogenesis by inducing the Wnt/β-catenin pathway and inhibiting RASA1, a GTPase activating protein that normally inhibits the Ras/Raf/MAPK pathway. Activation of TLR4 by LPS also upregulates the CYP2J2/12,13-EpOME pathway, promoting tumor migration, invasion, EMT, and metastasis. Microorganisms also secrete different metabolites which activate the AhR pathway, which contributes to oncogenesis through various mechanisms, one of which is through crosstalk with the Wnt/β-catenin signaling pathway. Created with BioRender.com
